Curated chemical-gene interactions, Comparative Toxicogenomics Database
Organism: organism not stated

The compound results in decreased activity of protein:
- CCR5 (PMID 15644495)

Compound: aplaviroc (MeSH C499671)
